MNXR177216: RXN-8396.c

Reaction: Cu:pyrimidine-2-thiocarboxylate, 6-carboxylate (MNXM11209) + H(+) (MNXM1) + chloride (MNXM735978) + trichloromethanethiol (MNXM9171) = trichloromethylthioester of Cu:pyrimidine-2,6-bis(thiocarboxylate) (MNXM13158) + H2O (WATER)
Mass and charge balanced.
Compounds:
- Cu:pyrimidine-2-thiocarboxylate, 6-carboxylate (MNXM11209; metacycM:CPD-8212), C7H4ClCuNO3S, charge 0, SMILES O=C1S[Cu]2(Cl)OC(=O)C3C=CC=C1N32
- H(+) (MNXM1; mnx:PROTON), H, charge 1, SMILES [H+]
- chloride (MNXM735978; chebi:17996), Cl, charge -1, SMILES [Cl-]
- trichloromethanethiol (MNXM9171; metacycM:CPD-8211), CHCl3S, charge 0, SMILES [H]SC(Cl)(Cl)Cl
- trichloromethylthioester of Cu:pyrimidine-2,6-bis(thiocarboxylate) (MNXM13158; metacycM:CPD-8210), C8H4Cl5CuNO2S2, charge 0, SMILES O=C1S[Cu](Cl)(Cl)N2C1=CC=CC2C(=O)SC(Cl)(Cl)Cl
- H2O (WATER; mnx:WATER), H2O, charge 0, SMILES [H]O[H]

The same reaction in each source database:
- ModelSEED rxn24893 (RXN-8396.c): H2O + trichloromethylthioester of Cu:pyrimidine-2,6-bis(thiocarboxylate) = H+ + Cl- + trichloromethanethiol + Cu:pyrimidine-2-thiocarboxylate, 6-carboxylate
